uroplakin-1
KEGG ortholog K17347
Symbol: UPK1, UPI

Functional classification:
  KEGG Orthology (KO) > Brite Hierarchies > Protein families: signaling and cellular processes > Exosome
  Exosome > Exosomal proteins > Exosomal proteins of other body fluids (saliva and urine)

Genes in model organisms:
  Homo sapiens (human): UPK1A, UPK1B
  Mus musculus (house mouse): Upk1a, Upk1b
  Rattus norvegicus (rat): Upk1b, Upk1a
  Danio rerio (zebrafish): upk1a

References:
  Hall GD et al. Transcriptional control of the human urothelial-specific gene, uroplakin Ia. Biochim Biophys Acta 1729:126-34 (2005) doi:10.1016/j.bbaexp.2005.04.004
